MNXR110795: 9-hydroxybenzo[a]pyrene,NADPH:oxygen oxidoreductase (RH-hydroxylating or -epoxidizing)

Reaction: 9-Hydroxybenzo[a]pyrene-4,5-oxide (MNXM10473) + NADP(+) (MNXM5) + H2O (WATER) = H(+) (MNXM1) + 9-Hydroxybenzo[a]pyrene (MNXM6986) + O2 (MNXM735438) + NADPH (MNXM738702)
Mass and charge balanced.
EC numbers: 1.14.14.-; 1.14.14.1 (unspecific monooxygenase)

The same reaction in each source database:
- KEGG R07087 (9-hydroxybenzo[a]pyrene,NADPH:oxygen oxidoreductase (RH-hydroxylating or -epoxidizing)): 9-Hydroxybenzo[a]pyrene + NADPH + Oxygen + H+ <=> 9-Hydroxybenzo[a]pyrene-4,5-oxide + NADP+ + H2O
- ModelSEED rxn04890 (9-hydroxybenzo[a]pyrene, NADPH:oxygen oxidoreductase (RH-hydroxylating or -epoxidizing); (RH-hydroxylating or -epoxidizing); 9-Hydroxybenzo[a]pyrene, NADPH:oxygen oxidoreductase; R07087): NADPH + O2 + H+ + 9-Hydroxybenzo[a]pyrene = H2O + NADP + 9-Hydroxybenzo[a]pyrene-4,5-oxide
- VMH HMR_7000: O2 + h + Nicotinamide adenine dinucleotide phosphate - reduced + 9-Hydroxybenzo[A]Pyrene => Water + Nicotinamide adenine dinucleotide phosphate + 9-Hydroxybenzo[A]Pyrene-4,5-Oxide
